MNXR108408: ATP:D-hamamelose 2'-phosphotransferase

Reaction: H(+) (MNXM1) + ATP (MNXM3) + D-Hamamelose (MNXM736146) = ADP (MNXM40333) + D-Hamamelose 2(1)-phosphate (MNXM92238)
Mass and charge balanced.
Compounds:
- H(+) (MNXM1; mnx:PROTON), H, charge 1, SMILES [H+]
- ATP (MNXM3; chebi:30616), C10H12N5O13P3, charge -4, SMILES NC1=NC=NC2=C1N=CN2[C@@H]1O[C@H](COP(=O)([O-])OP(=O)([O-])OP(=O)([O-])[O-])[C@@H](O)[C@H]1O
- D-Hamamelose (MNXM736146; keggC:C01906), C6H12O6, charge 0, SMILES OC[C@]1(O)C(O)OC[C@@H](O)[C@H]1O
- ADP (MNXM40333; chebi:456216), C10H12N5O10P2, charge -3, SMILES NC1=NC=NC2=C1N=CN2[C@@H]1O[C@H](COP(=O)([O-])OP(=O)([O-])[O-])[C@@H](O)[C@H]1O
- D-Hamamelose 2(1)-phosphate (MNXM92238; keggC:C03606), C6H13O9P, charge 0, SMILES O=P(O)(O)OC[C@]1(O)C(O)OC[C@@H](O)[C@H]1O
EC numbers: 2.7.1.102 (hamamelose kinase)

The same reaction in each source database:
- KEGG R03766 (ATP:D-hamamelose 2'-phosphotransferase): ATP + D-Hamamelose <=> ADP + D-Hamamelose 2(1)-phosphate
- ModelSEED rxn02673 (ATP:D-hamamelose 2'-phosphotransferase; R03766): ATP + D-Hamamelose = ADP + H+ + D-Hamamelose 2(1)-phosphate
